Text mining of the figure suggests these Homo sapiens genes: CXCL1, APC, AREG
Text mining of the figure suggests these Mus musculus genes: Cxcl1, Apc, Areg

Caption: Protective versus pathogenic T cell immunity to Gram-negative bacteria. Left panel: Upon infection with Klebsiella pneumoniae (Kp), antigen presenting cells (APC) recognize and present pathogenic peptides to T cell subsets in local lymph nodes. APC release polarizing cytokines (e.g., IL-23) that activate TH17 and γδ T cells. These T cell subsets produce IL-17 and stimulate airway epithelial cells (AEC) to express chemokines (e.g., CXCL1) that mediate neutrophil recruitment to the infection site. Activated neutrophils phagocytose and kill bacteria, therefore enhancing Kp clearance and resolution of local inflammation. IL-22 serves a protective role by promoting AEC repair. Right panel: Pseudomonas aeruginosa (PA)-derived toxin activates the amphiregulin (Areg) – Epidermal Growth Factor (EGF) receptor pathway to induce a type 2 inflammatory response and increase mucus production, enhancing pathogen survival. Deviation of the immune response toward pathogenic expansion of TH2 immunity, creates a favorable niche for PA colonization and chronic infection. Chronic PA exposure can result in increased TH17 cell activation, persistent neutrophil recruitment, and lung tissue damage (not shown).
Paper: Gearing up for battle: Harnessing adaptive T cell immunity against gram-negative pneumonia. Catherine A. Gao, et al. Front Cell Infect Microbiol. 2022;12:934671. PMC9433749, F1
Pathway figure: Gearing up for battle: Harnessing adaptive T cell immunity against gram-negative pneumonia
